MNXR164911: reaction in the MetaNetX namespace

Reaction: a 1-lysophosphatidylcholine (MNXM1108089) + an N-(arachidonoyl)ethanolamine plasmalogen (MNXM743948) = a plasmenylethanolamine (MNXM728259) + a 1-arachidonoyl-2-acyl-sn-glycero-3-phosphocholine (MNXM743728)
Not balanced or not checked.
Compounds:
- a 1-lysophosphatidylcholine (MNXM1108089; metacycM:2-Acylglycero-Phosphocholines), C9H19NO7P*, charge 0, SMILES [*]C(=O)O[C@H](CO)COP(=O)([O-])OCC[N+](C)(C)C
- an N-(arachidonoyl)ethanolamine plasmalogen (MNXM743948; metacycM:N-Ara-Ethanolamine-Plasmalogen), C28H43NO8P*2, charge -1, SMILES [*]/C=C/OC[C@H](COP(=O)([O-])OCCNC(=O)CCC/C=C\C/C=C\C/C=C\C/C=C\CCCCC)OC([*])=O
- a plasmenylethanolamine (MNXM728259; metacycM:Alkyl-enyl-acyl-gly-P-EtOH-amines), C8H14NO7P*2, charge 0, SMILES [*]/C=C/OC[C@H](COP(=O)([O-])OCC[NH3+])OC([*])=O
- a 1-arachidonoyl-2-acyl-sn-glycero-3-phosphocholine (MNXM743728; metacycM:1-arachidonoyl-PC), C29H49NO8P*, charge 0, SMILES [*]C(=O)O[C@H](COC(=O)CCC/C=C\C/C=C\C/C=C\C/C=C\CCCCC)COP(=O)([O-])OCC[N+](C)(C)C
EC numbers: 2.3.1.M82

The same reaction in each source database:
- MetaCyc RXN-20563: a 1-arachidonoyl-2-acyl-sn-glycero-3-phosphocholine + a plasmenylethanolamine => an N-(arachidonoyl)ethanolamine plasmalogen + a 1-lysophosphatidylcholine + H+
